Hydrogen sulfide biosynthesis in Photobacterium profundum (strain SS9)

Class: Sulfur metabolism

Sub-pathway: sulfite from sulfate
Step 1 of 3: Sulfate adenylyltransferase subunit 2, gene cysD (PBPRA3311), UniProt Q6LM68, EC 2.7.7.4
  sulfate + ATP + H(+) = adenosine 5'-phosphosulfate + diphosphate [RHEA:18133]
  Evidence for the pathway: by sequence model
Step 1 of 3: Sulfate adenylyltransferase subunit 1, gene cysN (PBPRA3310), UniProt Q6LM69, EC 2.7.7.4
  sulfate + ATP + H(+) = adenosine 5'-phosphosulfate + diphosphate [RHEA:18133]
  Function: With CysD forms the ATP sulfurylase (ATPS) that catalyzes the adenylation of sulfate producing adenosine 5'-phosphosulfate (APS) and diphosphate, the first enzymatic step in sulfur assimilation pathway. APS synthesis involves the formation of a high-energy phosphoric-sulfuric acid anhydride bond driven by GTP hydrolysis by CysN coupled to ATP hydrolysis by CysD.
  Evidence for the pathway: by sequence model
Step 3 of 3: Phosphoadenosine 5'-phosphosulfate reductase, gene cysH (PBPRA3319), UniProt Q6LM60, EC 1.8.4.8
  [thioredoxin]-disulfide + sulfite + adenosine 3',5'-bisphosphate + 2 H(+) = [thioredoxin]-dithiol + 3'-phosphoadenylyl sulfate [RHEA:11724]
  Location: Cytoplasm
  Function: Catalyzes the formation of sulfite from phosphoadenosine 5'-phosphosulfate (PAPS) using thioredoxin as an electron donor.
  Evidence for the pathway: by sequence model

Sub-pathway: hydrogen sulfide from sulfite (NADPH route)
Step 1 of 1: Sulfite reductase [NADPH] hemoprotein beta-component, gene cysI (PBPRA3320), UniProt Q6LM59, EC 1.8.1.2
  hydrogen sulfide + 3 NADP(+) + 3 H2O = sulfite + 3 NADPH + 4 H(+) [RHEA:13801]
  Cofactors: siroheme, [4Fe-4S] cluster
  Evidence for the pathway: by sequence model
Step 1 of 1: Sulfite reductase [NADPH] flavoprotein alpha-component, gene cysJ (PBPRA3321), UniProt Q6LM58, EC 1.8.1.2
  hydrogen sulfide + 3 NADP(+) + 3 H2O = sulfite + 3 NADPH + 4 H(+) [RHEA:13801]
  Cofactors: FAD, FMN
  Function: Component of the sulfite reductase complex that catalyzes the 6-electron reduction of sulfite to sulfide. This is one of several activities required for the biosynthesis of L-cysteine from sulfate. The flavoprotein component catalyzes the electron flow from NADPH -> FAD -> FMN to the hemoprotein component.
  Evidence for the pathway: by sequence model
